SERPINB10: innate immunity interactions
Curated in InnateDB. Organism: Homo sapiens.

Phosphorylation of SERPINB10 by SRPK1 (phosphorylation reaction; SRPK1 as enzyme, SERPINB10 as enzyme target). protein kinase assay, PMID 23602568